Reaction: 2,2'-Bi[benzothiazole]-6-ol (MNXM1133090) + 2 H(+) (MNXM1) + phosphate (MNXM9) = Attophos (MNXM1133091) + H2O (WATER)
Mass and charge balanced.
Compounds:
- 2,2'-Bi[benzothiazole]-6-ol (MNXM1133090; sabiorkM:32316), C14H8N2OS2, charge 0, SMILES OC1=CC2=C(C=C1)N=C(C1=NC3=CC=CC=C3S1)S2
- H(+) (MNXM1; mnx:PROTON), H, charge 1, SMILES [H+]
- phosphate (MNXM9; chebi:43474), HO4P, charge -2, SMILES [H]OP(=O)([O-])[O-]
- Attophos (MNXM1133091; sabiorkM:32317), C14H9N2O4PS2, charge 0, SMILES O=P(O)(O)OC1=CC2=C(C=C1)N=C(C1=NC3=CC=CC=C3S1)S2
- H2O (WATER; mnx:WATER), H2O, charge 0, SMILES [H]O[H]

The same reaction in each source database:
- SABIO-RK: H2O + Attophos = Phosphate + 2,2'-Bi[benzothiazole]-6-ol

Names: lipid-phosphate phosphatase
EC numbers: 3.1.3.76 (lipid-phosphate phosphatase)
Source identifiers: SABIO-RK 15876
MetaNetX MNXR195246
